Relations of Homo sapiens NUBPL in Comparative Toxicogenomics Database, through Pathway Commons

NUBPL is affected by 4,4'-sulfonyldiphenol [PMID 31601247, 31945527]; Arsenic [PMID 25304211]; N(alpha)-methyl-L-tryptophan [PMID 31054353]; O-methyleugenol [PMID 32234424]; Resveratrol [PMID 23557933]; acrolein [PMID 32699268]; aflatoxin B1 [PMID 20106945]; alpha-pinene [PMID 32699268]; aristolochic acid A [PMID 33212167]; benzo[a]pyrene [PMID 19770486, 20064835, 20106945, 21632981, 22316170, 26238291 and 2 more]; benzo[a]pyrene diol epoxide I [PMID 20018196]; butanal [PMID 26079696]; cadmium atom [PMID 35301059]; cadmium dichloride [PMID 26472689]; cisplatin [PMID 22023808, 27594783]; cobalt dichloride [PMID 19376846, 24386269]; copper(II) sulfate [PMID 19549813]; cyclosporin A [PMID 19770486, 20106945, 25562108]; dicrotophos [PMID 28302478]; disodium selenite [PMID 18175754]; fulvestrant [PMID 31601247]; gallic acid [PMID 34408198]; hydrogen peroxide [PMID 21179406]; methylmercury chloride [PMID 23458150, 28001369]; ozone [PMID 32699268].
NUBPL is affected by paracetamol [PMID 29067470, 33387578]; perfluorooctanoic acid [PMID 26879310]; quercetin [PMID 21632981]; silicon dioxide [PMID 23806026]; valproic acid [PMID 23179753, 29154799]; volatile organic compound [PMID 32699268].